Ip6k1 (MGI:MGI:1351633)
GO-CAM causal activity model. Organism: Mus musculus.

Annotated activities:
- Ip6k1 acts causally upstream of or within inositol phosphate biosynthetic process [sequence orthology: PMID 10574768]
- Ip6k1 acts causally upstream of or within inositol metabolic process [sequence orthology: PMID 10574768]
Other statements:
- Ip6k1 (located in cytoplasm) [direct assay: PMID 11502751]
- Ip6k1 (located in nucleus) [direct assay: PMID 11502751]